Reaction: uridine(2479) in 23S rRNA + S-adenosyl-L-methionine = 2'-O-methyluridine(2479) in 23S rRNA + S-adenosyl-L-homocysteine
Not balanced or not checked.
Compounds:
- uridine(2479) in 23S rRNA (MNXM1090047; rheaG:10335)
- S-adenosyl-L-methionine (MNXM1363767; chebi:59789), C15H23N6O5S, charge 1, SMILES C[S+](CC[C@H]([NH3+])C(=O)[O-])C[C@H]1O[C@@H](N2C=NC3=C2N=CN=C3N)[C@H](O)[C@@H]1O
- 2'-O-methyluridine(2479) in 23S rRNA (MNXM1090048; rheaG:10336)
- S-adenosyl-L-homocysteine (MNXM1102167; chebi:57856), C14H20N6O5S, charge 0, SMILES NC1=NC=NC2=C1N=CN2[C@@H]1O[C@H](CSCC[C@H]([NH3+])C(=O)[O-])[C@@H](O)[C@H]1O

The same reaction in each source database:
- Rhea: uridine(2479) in 23S rRNA + S-adenosyl-L-methionine = 2'-O-methyluridine(2479) in 23S rRNA + S-adenosyl-L-homocysteine + H(+)

Names: 23S rRNA (uridine(2479)-2'-O)-methyltransferase
EC numbers: 2.1.1.208 (23S rRNA (uridine(2479)-2'-O)-methyltransferase)
Source identifiers: Rhea 43092
MetaNetX MNXR168267
